D-Xylulose5-phosphate (cpd00198) in ModelSEED biochemistry

formula C5H9O8P, charge -2, mass 229.0; SMILES O=C(CO)[C@@H](O)[C@H](O)COP(=O)([O-])[O-]; InChIKey FNZLKVNUWIIPSJ-RFZPGFLSSA-L

Synonyms: 5-O-phosphonato-D-threo-pentos-2-ulose; 5-O-phosphonato-D-xylulose; D-Xylulose 5-phosphate; D-threo-pentos-2-ulose 5-phosphate; D-xylulose 5-phosphate; D-xylulose 5-phosphate dianion; D-xylulose-5-P; D-xylulose-5-phosphate

KEGG C00231; MetaCyc XYLULOSE-5-PHOSPHATE; ChEBI 57737; BiGG xu5p__D

Formed in:
- D-fructose-6-phosphate + Glyceraldehyde3-phosphate <=> D-Xylulose5-phosphate + D-Erythrose4-phosphate (rxn00785, EC 2.2.1.1)
- D-Ribulose5-phosphate <=> D-Xylulose5-phosphate (rxn01116, EC 5.1.3.1)
- ATP + D-Lyxulose <=> ADP + H+ + D-Xylulose5-phosphate (rxn01199, EC 2.7.1.17)
- Glyceraldehyde3-phosphate + Sedoheptulose7-phosphate <=> ribose-5-phosphate + D-Xylulose5-phosphate (rxn01200, EC 2.2.1.1)
- L-ribulose-5-phosphate <=> D-Xylulose5-phosphate (rxn04082, EC 5.1.3.4)
- Glyceraldehyde3-phosphate + Sedoheptulose7-phosphate <=> D-Xylulose5-phosphate + alpha-D-Ribose 5-phosphate (rxn15228, EC 2.2.1.1)
- Glyceraldehyde3-phosphate + beta-D-Fructose 6-phosphate <=> D-Xylulose5-phosphate + D-Erythrose4-phosphate (rxn15271, EC 2.2.1.1)
- NAD + D-Arabinitol 1-phosphate <=> NADH + H+ + D-Xylulose5-phosphate (rxn16386, EC 1.1.1.301)
- D-Xylulose5-phosphate [inside] <=> D-Xylulose5-phosphate [outside] (rxn32097)
- H2O + D-xylulose 1,5-bisphosphate <=> Phosphate + D-Xylulose5-phosphate (rxn53720)
- Glyceraldehyde3-phosphate + apulose 4-phosphate <=> Glycerone-phosphate + D-Xylulose5-phosphate (rxn54202)
- Glyceraldehyde3-phosphate + 4-deoxy-4-sulfo-D-erythrulose <=> D-Xylulose5-phosphate + Sulfoacetaldehyde (rxn57639)
- NAD + Xylitol 5-phosphate <=> NADH + H+ + D-Xylulose5-phosphate (rxn59089)
- Glyceraldehyde3-phosphate + 6-deoxy-6-sulfo-D-fructose <=> D-Xylulose5-phosphate + 4-deoxy-4-sulfo-D-erythrose (rxn60376)
Consumed in:
- Formaldehyde + D-Xylulose5-phosphate <=> Glyceraldehyde3-phosphate + Glycerone (rxn01048, EC 2.2.1.3)
- Phosphate + D-Xylulose5-phosphate => H2O + Glyceraldehyde3-phosphate + Acetylphosphate (rxn01187, EC 4.1.2.22, 4.1.2.9)
- TPP + D-Xylulose5-phosphate <=> Glyceraldehyde3-phosphate + 2-(1,2-Dihydroxyethyl)-TPP (rxn04676, EC 2.2.1.1, 2.2.1.3)
- Glycine + H+ + L-Cysteine + D-Xylulose5-phosphate + O-Acetyl-L-homoserine => 3 H2O + CO2 + NH3 + Pyruvate + Acetate + GABA + 4-Methyl-5--2-phosphoethyl-thiazole (rxn09631)
- CTP + H+ + D-Xylulose5-phosphate <=> PPi + CDP-D-xylulose (rxn23390, EC 2.7.7.-)
- D-Xylulose5-phosphate + alpha-D-Ribose 5-phosphate => Sedoheptulose7-phosphate + sn-glycero-3-Phospho-1-inositol (rxn30200)
- D-Xylulose5-phosphate + Rifamycin S <=> H+ + Glyceraldehyde3-phosphate + rifamycin L (rxn58623)